# References for The Multidrug/Oligosaccharidyl-lipid/Polysaccharide (MOP) Flippase Superfamily (TC 2.A.66)

AlQumaizi, K.I., S. Kumar, R. Anwer, and S. Mustafa. (2022). Differential Gene Expression of Efflux Pumps and Porins in Clinical Isolates of MDR. Life (Basel) 12:.
Bianco, M.I., M. Jacobs, S.R. Salinas, A.G. Salvay, M.V. Ielmini, and L. Ielpi. (2014). Biophysical characterization of the outer membrane polysaccharide export protein and the polysaccharide co-polymerase protein from Xanthomonas campestris. Protein Expr Purif 101: 42-53.
Brown, D.G., J.K. Swanson, and C. Allen. (2007). Two host-induced Ralstonia solanacearum genes, acrA and dinF, encode multidrug efflux pumps and contribute to bacterial wilt virulence. Appl. Environ. Microbiol. 73: 2777-2786.
Brown, M.H., I.T. Paulsen, and R.A. Skurray. (1999). The multidrug efflux protein NorM is a prototype of a new family of transporters. Mol. Microbiol. 31: 394-395.
Butler EK., Davis RM., Bari V., Nicholson PA. and Ruiz N. (2013). Structure-function analysis of MurJ reveals a solvent-exposed cavity containing residues essential for peptidoglycan biogenesis in Escherichia coli. J Bacteriol. 195(20):4639-49.
Cao, X., Q. Wang, Q. Liu, H. Liu, H. He, and Y. Zhang. (2010). Vibrio alginolyticus MviN is a LuxO-regulated protein and affects cytotoxicity toward EPC cell. J Microbiol Biotechnol 20: 271-280.
Carr, G., S.H. Moochhala, L. Eley, A. Vandewalle, N.L. Simmons, and J.A. Sayer. (2009). The pyrophosphate transporter ANKH is expressed in kidney and bone cells and colocalises to the primary cilium/basal body complex. Cell Physiol Biochem 24: 595-604.
Castellano, S., D.P. Claxton, E. Ficici, T. Kusakizako, R. Stix, W. Zhou, O. Nureki, H.S. Mchaourab, and J.D. Faraldo-Gómez. (2021). Conserved binding site in the N-lobe of prokaryotic MATE transporters suggests a role for Na in ion-coupled drug efflux. J. Biol. Chem. [Epub: Ahead of Print]
Chauhan, N., L. Farine, K. Pandey, A.K. Menon, and P. Bütikofer. (2016). Lipid topogenesis - 35years on. Biochim. Biophys. Acta. [Epub: Ahead of Print]
Chen, J., Y. Morita, M.N. Huda, T. Kuroda, T. Mizushima, and T. Tsuchiya. (2002). VmrA, a member of a novel class of Na+-coupled multidrug efflux pumps from Vibrio parahaemolyticus. J. Bacteriol. 184: 572-576.
Chen, L., Y. Liu, H. Liu, L. Kang, J. Geng, Y. Gai, Y. Ding, H. Sun, and Y. Li. (2015). Identification and Expression Analysis of MATE Genes Involved in Flavonoid Transport in Blueberry Plants. PLoS One 10: e0118578.
Claxton, D.P., K.L. Jagessar, P.R. Steed, R.A. Stein, and H.S. Mchaourab. (2018). Sodium and proton coupling in the conformational cycle of a MATE antiporter from. Proc. Natl. Acad. Sci. USA 115: E6182-E6190.
Collins, R.F., V. Kargas, B.R. Clarke, C.A. Siebert, D.K. Clare, P.J. Bond, C. Whitfield, and R.C. Ford. (2017). Full-length, Oligomeric Structure of Wzz Determined by Cryoelectron Microscopy Reveals Insights into Membrane-Bound States. Structure 25: 806-815.e3.
Cunneen, M.M. and P.R. Reeves. (2008). Membrane topology of the Salmonella enterica serovar Typhimurium Group B O-antigen translocase Wzx. FEMS Microbiol. Lett. 287: 76-84.
Damjanovic, M., A.S. Kharat, A. Eberhardt, A. Tomasz, and W. Vollmer. (2007). The essential tacF gene is responsible for the choline-dependent growth phenotype of Streptococcus pneumoniae. J. Bacteriol. 189: 7105-7111.
Debeaujon, I., A.J. Peeters, K.M. Léon-Kloosterziel, and M. Koornneef. (2001). The TRANSPARENT TESTA12 gene of Arabidopsis encodes a multidrug secondary transporter-like protein required for flavonoid sequestration in vacuoles of the seed coat endothelium. Plant Cell 13: 853-871.
Diener, A.C., R.A. Gaxiola, and G.R. Fink. (2001). Arabidopsis ALF5, a multidrug efflux transporter gene family member, confers resistance to toxins. The Plant Cell 13: 1625-1637.
Dridi, L., J. Tankovic, and J.C. Petit. (2004). CdeA of Clostridium difficile, a new multidrug efflux transporter of the MATE family. Microb Drug Resist 10: 191-196.
Durães, F., M. Pinto, and E. Sousa. (2018). Medicinal Chemistry Updates on Bacterial Efflux Pump Modulators. Curr. Med. Chem. 25: 6030-6069.
Durrett, T.P., W. Gassmann, and E.E. Rogers. (2007). The FRD3-mediated efflux of citrate into the root vasculature is necessary for efficient iron translocation. Plant Physiol. 144: 197-205.
Eijkelkamp, B.A., K.A. Hassan, I.T. Paulsen, and M.H. Brown. (2011). Development of a high-throughput cloning strategy for characterization of Acinetobacter baumannii drug transporter proteins. J. Mol. Microbiol. Biotechnol. 20: 211-219.
Fay, A. and J. Dworkin. (2009). Bacillus subtilis homologs of MviN (MurJ), the putative Escherichia coli lipid II flippase, are not essential for growth. J. Bacteriol. 191: 6020-6028.
Fehlner-Gardiner, C.C. and M.A. Valvano. (2002). Cloning and characterization of the Burkholderia vietnamiensis norM gene encoding a multi-drug efflux protein. FEMS Microbiol. Lett. 215: 279-283.
Ferrada, E. and G. Superti-Furga. (2022). A structure and evolutionary-based classification of solute carriers. iScience 25: 105096.
Ficici, E., W. Zhou, S. Castellano, and J.D. Faraldo-Gómez. (2018). Broadly conserved Na-binding site in the N-lobe of prokaryotic multidrug MATE transporters. Proc. Natl. Acad. Sci. USA 115: E6172-E6181.
Franklin, K., E.J. Lingohr, C. Yoshida, M. Anjum, L. Bodrossy, C.G. Clark, A.M. Kropinski, and M.A. Karmali. (2011). Rapid genoserotyping tool for classification of Salmonella serovars. J Clin Microbiol 49: 2954-2965.
Fu, Y., S. Zhao, N. Ma, Y. Zhang, and S. Cai. (2024). Exploring the Transmembrane Behaviors of Dietary Flavonoids under Intestinal Digestive Products of Different Lipids: Insights into the Structure-Activity Relationship. J Agric Food Chem 72: 794-809.
Gao JS., Wu N., Shen ZL., Lv K., Qian SH., Guo N., Sun X., Cai YP. and Lin Y. (2016). Molecular cloning, expression analysis and subcellular localization of a Transparent Testa 12 ortholog in brown cotton (Gossypium hirsutum L.). Gene. 576(2 Pt 2):763-9.
Garcia-Oliveira, A.L., C. Benito, H. Guedes-Pinto, and P. Martins-Lopes. (2018). Molecular cloning of TaMATE2 homoeologues potentially related to aluminium tolerance in bread wheat (Triticum aestivum L.). Plant Biol (Stuttg). [Epub: Ahead of Print]
Garcia-Oliveira, A.L., P. Martins-Lopes, R. Tolrá, C. Poschenrieder, M. Tarquis, H. Guedes-Pinto, and C. Benito. (2014). Molecular characterization of the citrate transporter gene TaMATE1 and expression analysis of upstream genes involved in organic acid transport under Al stress in bread wheat (Triticum aestivum). Physiol Plant 152: 441-452.
Gee, C.L., K.G. Papavinasasundaram, S.R. Blair, C.E. Baer, A.M. Falick, D.S. King, J.E. Griffin, H. Venghatakrishnan, A. Zukauskas, J.R. Wei, R.K. Dhiman, D.C. Crick, E.J. Rubin, C.M. Sassetti, and T. Alber. (2012). A phosphorylated pseudokinase complex controls cell wall synthesis in mycobacteria. Sci Signal 5: ra7.
Green, L.S. and E.E. Rogers. (2004). FRD3 controls iron localization in Arabidopsis. Plant Physiol. 136: 2523-2531.
Haeuptle, M.A., F.M. Pujol, C. Neupert, B. Winchester, A.J. Kastaniotis, M. Aebi, and T. Hennet. (2008). Human RFT1 deficiency leads to a disorder of N-linked glycosylation. Am J Hum Genet 82: 600-606.
Hashimoto, K., W. Ogawa, T. Nishioka, T. Tsuchiya, and T. Kuroda. (2013). Functionally cloned pdrM from Streptococcus pneumoniae encodes a Na+ coupled multidrug efflux pump. PLoS One 8: e59525.
Hayashi, M., K. Tabata, M. Yagasaki, and Y. Yonetani. (2010). Effect of multidrug-efflux transporter genes on dipeptide resistance and overproduction in Escherichia coli. FEMS Microbiol. Lett. 304: 12-19.
He, G.X., T. Kuroda, T. Mima, Y. Morita, T. Mizushima, and T. Tsuchiya. (2004). An H+-coupled multidrug efflux pump, PmpM, a member of the MATE family of transporters, from Pseudomonas aeruginosa. J. Bacteriol. 186: 262-265.
He, X., P. Szewczyk, A. Karyakin, M. Evin, W.X. Hong, Q. Zhang, and G. Chang. (2010). Structure of a cation-bound multidrug and toxic compound extrusion transporter. Nature 467: 991-994.
Helenius, J., D.T.W. Ng, C.L. Marolda, P. Walter, M.A. Valvano, and M. Aebi. (2002). Translocation of lipid-linked oligosaccharides across the ER membrane requires Rft1 protein. Nature 415: 447.
Hiasa, M., T. Matsumoto, T. Komatsu, H. Omote, and Y. Moriyama. (2007). Functional characterization of testis-specific rodent multidrug and toxic compound extrusion 2, a class III MATE-type polyspecific H+/organic cation exporter. Am. J. Physiol. Cell Physiol. 293: C1437-1444.
Hirata, E., K.T. Sakata, G.I. Dearden, F. Noor, I. Menon, G.N. Chiduza, and A.K. Menon. (2024). Molecular characterization of Rft1, an ER membrane protein associated with congenital disorder of glycosylation RFT1-CDG. J. Biol. Chem. 107584. [Epub: Ahead of Print]
Hong, Y., D. Hu, A.D. Verderosa, J. Qin, M. Totsika, and P.R. Reeves. (2023). Repeat-Unit Elongations To Produce Bacterial Complex Long Polysaccharide Chains, an O-Antigen Perspective. EcoSal Plus eesp00202022. [Epub: Ahead of Print]
Hong, Y., M.M. Cunneen, and P.R. Reeves. (2012). The Wzx translocases for Salmonella enterica O-antigen processing have unexpected serotype specificity. Mol. Microbiol. 84: 620-630.
Huang, J. and M. Schell. (1995). Molecular characterization of the eps gene cluster of Pseudomonas solanacearum and its transcriptional regulation at a single promoter. Mol. Microbiol. 16: 977-989.
Huda, M.N., Y. Morita, T. Kurodo, T. Mizushima, and T. Tsuchiya. (2001). Na+-driven multidrug efflux pump VcmA from Vibrio cholera non-01, a non-halophidic bacterium. FEMS Microbiol. Lett. 203: 235-239.
Hug, L.A., B.J. Baker, K. Anantharaman, C.T. Brown, A.J. Probst, C.J. Castelle, C.N. Butterfield, A.W. Hernsdorf, Y. Amano, K. Ise, Y. Suzuki, N. Dudek, D.A. Relman, K.M. Finstad, R. Amundson, B.C. Thomas, and J.F. Banfield. (2016). A new view of the tree of life. Nat Microbiol 1: 16048.
Hvorup, R.N., B. Winnen, A. Chang, Y. Jiang, X.-F. Zhou, and M.H. Saier, Jr. (2002). The multidrug/oligosaccharidyl-lipid/polysaccharide (MOP) flippase superfamily. European J. Biochem. 148: 3760-3762.
Inoue, A., Y. Murata, H. Takahashi, N. Tsuji, S. Fujisaki, and J. Kato. (2008). Involvement of an essential gene, mviN, in murein synthesis in Escherichia coli. J. Bacteriol. 190: 7298-7301.
Islam ST. and Lam JS. (2013). Wzx flippase-mediated membrane translocation of sugar polymer precursors in bacteria. Environ Microbiol. 15(4):1001-15.
Jin, Y., A. Nair, and H.W. van Veen. (2014). Multidrug transport protein norM from vibrio cholerae simultaneously couples to sodium- and proton-motive force. J. Biol. Chem. 289: 14624-14632.
Kaatz, G.W., C.E. DeMarco, and S.M. Seo. (2006). MepR, a repressor of the Staphylococcus aureus MATE family multidrug efflux pump MepA, is a substrate-responsive regulatory protein. Antimicrob. Agents Chemother. 50: 1276-1281.
Kanai, M., T. Kawata, Y. Yoshida, Y. Kita, T. Ogawa, M. Mizunuma, D. Watanabe, H. Shimoi, A. Mizuno, O. Yamada, T. Fujii, and H. Iefuji. (2017). Sake yeast YHR032W/ERC1 haplotype contributes to high S-adenosylmethionine accumulation in sake yeast strains. J Biosci Bioeng 123: 8-14.
Kobara, A., M. Hiasa, T. Matsumoto, M. Otsuka, H. Omote, and Y. Moriyama. (2008). A novel variant of mouse MATE-1 H+/organic cation antiporter with a long hydrophobic tail. Arch Biochem Biophys 469: 195-199.
Kohga, H., T. Mori, Y. Tanaka, K. Yoshikaie, K. Taniguchi, K. Fujimoto, L. Fritz, T. Schneider, and T. Tsukazaki. (2022). Crystal structure of the lipid flippase MurJ in a "squeezed" form distinct from its inward- and outward-facing forms. Structure. [Epub: Ahead of Print]
Kuk, A.C., E.H. Mashalidis, and S.Y. Lee. (2016). Crystal structure of the MOP flippase MurJ in an inward-facing conformation. Nat Struct Mol Biol. [Epub: Ahead of Print]
Kumar, S., F.A. Rubino, A.G. Mendoza, and N. Ruiz. (2019). The bacterial lipid II flippase MurJ functions by an alternating-access mechanism. J. Biol. Chem. 294: 981-990.
Kuroda, T. and T. Tsuchiya. (2009). Multidrug efflux transporters in the MATE family. Biochim. Biophys. Acta. 1794: 763-768.
Kutsukake, K., T. Okada, T. Yokoseki, and T. Iino. (1994). Sequence analysis of the flgA gene and its adjacent region in Salmonella typhimurium, and identification of another flagellar gene, flgN. Gene 143: 49-54.
Lefaucheur, L., J. Le Dividich, J. Mourot, G. Monin, P. Ecolan, and D. Krauss. (1991). Influence of environmental temperature on growth, muscle and adipose tissue metabolism, and meat quality in swine. J Anim Sci 69: 2844-2854.
Li, L., Z. He, G.K. Pandey, T. Tsuchiya, and S. Luan. (2002). Functional cloning and characterization of a plant efflux carrier for multidrug and heavy metal detoxification. J. Biol. Chem. 277: 5360-5368.
Li, Y., H. He, and L.F. He. (2018). Genome-wide analysis of the MATE gene family in potato. Mol Biol Rep. [Epub: Ahead of Print]
Liu, Y., X. Wu, C. Sun, W. Chen, M. Zhang, N. Liu, Q. Zhang, L. Xu, and Z. Luo. (2023). Preferential transport activity of DkDTX5/MATE5 affects the formation of different astringency in persimmon. J Integr Plant Biol. [Epub: Ahead of Print]
Long, F., C. Rouquette-Loughlin, W.M. Shafer, and E.W. Yu. (2008). Functional cloning and characterization of the multidrug efflux pumps NorM from Neisseria gonorrhoeae and YdhE from Escherichia coli. Antimicrob. Agents Chemother. 52: 3052-3060.
Lu, M., J. Symersky, M. Radchenko, A. Koide, Y. Guo, R. Nie, and S. Koide. (2013). Structures of a Na+-coupled, substrate-bound MATE multidrug transporter. Proc. Natl. Acad. Sci. USA 110: 2099-2104.
Lu, M., M. Radchenko, J. Symersky, R. Nie, and Y. Guo. (2013). Structural insights into H+-coupled multidrug extrusion by a MATE transporter. Nat Struct Mol Biol 20: 1310-1317.
Ma, Y., D. Li, Y. Zhong, X. Wang, L. Li, A. Osbourn, W.J. Lucas, S. Huang, and Y. Shang. (2023). Vacuolar MATE/DTX protein-mediated cucurbitacin C transport is co-regulated with bitterness biosynthesis in cucumber. New Phytol. [Epub: Ahead of Print]
Marinova, K., L. Pourcel, B. Weder, M. Schwarz, D. Barron, J.M. Routaboul, I. Debeaujon, and M. Klein. (2007). The Arabidopsis MATE transporter TT12 acts as a vacuolar flavonoid/H+ -antiporter active in proanthocyanidin-accumulating cells of the seed coat. Plant Cell 19: 2023-2038.
Marolda, C.L., B. Li, M. Lung, M. Yang, A. Hanuszkiewicz, A.R. Rosales, and M.A. Valvano. (2010). Membrane topology and identification of critical amino acid residues in the Wzx O-antigen translocase from Escherichia coli O157:H4. J. Bacteriol. 192: 6160-6171.
Marolda, C.L., L.D. Tatar, C. Alaimo, M. Aebi, and M.A. Valvano. (2006). Interplay of the Wzx translocase and the corresponding polymerase and chain length regulator proteins in the translocation and periplasmic assembly of lipopolysaccharide o antigen. J. Bacteriol. 188: 5124-5135.
Maron, L.G., C.T. Guimarães, M. Kirst, P.S. Albert, J.A. Birchler, P.J. Bradbury, E.S. Buckler, A.E. Coluccio, T.V. Danilova, D. Kudrna, J.V. Magalhaes, M.A. Piñeros, M.C. Schatz, R.A. Wing, and L.V. Kochian. (2013). Aluminum tolerance in maize is associated with higher MATE1 gene copy number. Proc. Natl. Acad. Sci. USA 110: 5241-5246.
Matsumoto, T., T. Kanamoto, M. Otsuka, H. Omote, and Y. Moriyama. (2008). Role of glutamate residues in substrate recognition by human MATE1 polyspecific H+/organic cation exporter. Am. J. Physiol. Cell Physiol. 294: C1074-1078.
McAleese, F., P. Petersen, A. Ruzin, P.M. Dunman, E. Murphy, S.J. Projan, and P.A. Bradford. (2005). A novel MATE family efflux pump contributes to the reduced susceptibility of laboratory-derived Staphylococcus aureus mutants to tigecycline. Antimicrob. Agents Chemother. 49: 1865-1871.
McAnulty, M.J. and T.K. Wood. (2014). YeeO from Escherichia coli exports flavins. Bioengineered 5: 386-392.
Mitton-Fitzgerald, E., C.M. Gohr, B. Bettendorf, and A.K. Rosenthal. (2016). The Role of ANK in Calcium Pyrophosphate Deposition Disease. Curr Rheumatol Rep 18: 25.
Miyauchi, H., S. Moriyama, T. Kusakizako, K. Kumazaki, T. Nakane, K. Yamashita, K. Hirata, N. Dohmae, T. Nishizawa, K. Ito, T. Miyaji, Y. Moriyama, R. Ishitani, and O. Nureki. (2017). Structural basis for xenobiotic extrusion by eukaryotic MATE transporter. Nat Commun 8: 1633.
Mohamed, Y.F. and M.A. Valvano. (2014). A Burkholderia cenocepacia MurJ (MviN) homolog is essential for cell wall peptidoglycan synthesis and bacterial viability. Glycobiology 24: 564-576.
Morita, M., N. Shitan, K. Sawada, M.C. Van Montagu, D. Inzé, H. Rischer, A. Goossens, K.M. Oksman-Caldentey, Y. Moriyama, and K. Yazaki. (2009). Vacuolar transport of nicotine is mediated by a multidrug and toxic compound extrusion (MATE) transporter in Nicotiana tabacum. Proc. Natl. Acad. Sci. USA 106: 2447-2452.
Morita, Y., A. Kataoka, S. Shiota, T. Mizushima, and T. Tsuchiya. (2000). NorM of Vibrio parahaemolyticus is a Na+-driven multidrug efflux pump. J. Bacteriol. 182: 6694-6697.
Morita, Y., K. Kodama, S. Shiota, T. Mine, A. Kataoka, T. Mizushima, and T. Tsuchiya. (1998). NorM, a putative multidrug efflux protein, of Vibrio parahaemolyticus and its homolog in Escherichia coli. Antimicrob. Agents Chemother. 42: 1778-1782.
Mousa, J.J., Y. Yang, S. Tomkovich, A. Shima, R.C. Newsome, P. Tripathi, E. Oswald, S.D. Bruner, and C. Jobin. (2016). MATE transport of the E. coli-derived genotoxin colibactin. Nat Microbiol 1: 15009.
Müller, F., J. König, H. Glaeser, I. Schmidt, O. Zolk, M.F. Fromm, and R. Maas. (2011). Molecular mechanism of renal tubular secretion of the antimalarial drug chloroquine. Antimicrob. Agents Chemother. 55: 3091-3098.
Nguyen Thao, T., N. Mitani-Ueno, R. Urano, Y. Saitoh, P. Wang, N. Yamaji, J.R. Shen, W. Shinoda, J.F. Ma, and M. Suga. (2025). Structural insights into a citrate transporter that mediates aluminum tolerance in barley. Proc. Natl. Acad. Sci. USA 122: e2501933122.
Nies, A.T., J. König, P. Leuthold, K. Damme, S. Winter, M. Haag, S. Masuda, S. Kruck, H. Daniel, B. Spanier, M.F. Fromm, J. Bedke, K.I. Inui, M. Schwab, and E. Schaeffeler. (2023). Novel drug transporter substrates identification: An innovative approach based on metabolomic profiling, in silico ligand screening and biological validation. Pharmacol Res 196: 106941.
Nigam, S.K. (2015). What do drug transporters really do? Nat Rev Drug Discov 14: 29-44.
Nishino, K. and A. Yamaguchi. (2001). Analysis of a complete library of putative drug transporter genes in Escherichia coli. J. Bacteriol. 183: 5803-5812.
Nürnberg, P., H. Thiele, D. Chandler, W. Höhne, M.L. Cunningham, H. Ritter, G. Leschik, K. Uhlmann, C. Mischung, K. Harrop, J. Goldblatt, Z.U. Borochowitz, D. Kotzot, F. Westermann, S. Mundlos, H.S. Braun, N. Laing, and S. Tinschert. (2001). Heterozygous mutations in ANKH, the human ortholog of the mouse progressive ankylosis gene, result in craniometaphyseal dysplasia. Nat. Genet. 28: 37-41.
Ohta, K.Y., K. Inoue, Y. Hayashi, and H. Yuasa. (2006). Molecular identification and functional characterization of rat multidrug and toxin extrusion type transporter 1 as an organic cation/H+ antiporter in the kidney. Drug Metab Dispos 34: 1868-1874.
Ongley, S.E., J.J. Pengelly, and B.A. Neilan. (2016). Elevated Na+ and pH influence the production and transport of saxitoxin in the cyanobacteria Anabaena circinalis AWQC131C and Cylindrospermopsis raciborskii T3. Environ Microbiol 18: 427-438.
Ormazabal, V., F.A. Zuñiga, E. Escobar, C. Aylwin, A. Salas-Burgos, A. Godoy, A.M. Reyes, J.C. Vera, and C.I. Rivas. (2010). Histidine residues in the Na+-coupled ascorbic acid transporter-2 (SVCT2) are central regulators of SVCT2 function, modulating pH sensitivity, transporter kinetics, Na+ cooperativity, conformational stability, and subcellular localization. J. Biol. Chem. 285: 36471-36485.
Otsuka, M., M. Yasuda, Y. Morita, C. Otsuka, T. Tsuchiya, H. Omote, and Y. Moriyama. (2005). Identification of essential amino acid residues of the NorM Na+/multidrug antiporter in Vibrio parahaemolyticus. J. Bacteriol. 187: 1552-1558.
Paulsen, I.T., A.M. Beness, and M.H. Saier, Jr. (1997). Computer-based analyses of the protein constituents of transport systems catalyzing export of complex carbohydrates in bacteria. Microbiology 143: 2685-2699.
Pérez-Burgos, M., I. García-Romero, J. Jung, E. Schander, M.A. Valvano, and L. Søgaard-Andersen. (2020). Characterization of the Exopolysaccharide Biosynthesis Pathway in Myxococcus xanthus. J. Bacteriol. 202:.
Radchenko, M., J. Symersky, R. Nie, and M. Lu. (2015). Structural basis for the blockade of MATE multidrug efflux pumps. Nat Commun 6: 7995.
Rekhter, D., D. Lüdke, Y. Ding, K. Feussner, K. Zienkiewicz, V. Lipka, M. Wiermer, Y. Zhang, and I. Feussner. (2019). Isochorismate-derived biosynthesis of the plant stress hormone salicylic acid. Science 365: 498-502.
Rodríguez-Beltrán, J., A. Rodríguez-Rojas, J.R. Guelfo, A. Couce, and J. Blázquez. (2012). The Escherichia coli SOS gene dinF protects against oxidative stress and bile salts. PLoS One 7: e34791.
Roschzttardtz, H., M. Séguéla-Arnaud, J.F. Briat, G. Vert, and C. Curie. (2011). The FRD3 citrate effluxer promotes iron nutrition between symplastically disconnected tissues throughout Arabidopsis development. Plant Cell 23: 2725-2737.
Rouquette-Loughlin, C., S.A. Dunham, M. Kuhn, J.T. Balthazar, and W.M. Shafer. (2003). The NorM efflux pump of Neisseria gonorrhoeae and Neisseria meningitidis recognizes antimicrobial cationic compounds. J. Bacteriol. 185: 1101-1106.
Rudnick, P.A., T. Arcondéguy, C.K. Kennedy, and D. Kahn. (2001). glnD and mviN are genes of an essential operon in Sinorhizobium meliloti. J. Bacteriol. 183: 2682-2685.
Ruiz, N. (2008). Bioinformatics identification of MurJ (MviN) as the peptidoglycan lipid II flippase in Escherichia coli. Proc. Natl. Acad. Sci. USA 105: 15553-15557.
Saad, K.R., G. Kumar, B. Puthusseri, S.M. Srinivasa, P. Giridhar, and N.P. Shetty. (2023). Genome-wide identification of MATE, functional analysis and molecular dynamics of DcMATE21 involved in anthocyanin accumulation in Daucus carota. Phytochemistry 210: 113676.
Sailer, C., A. Babst-Kostecka, M.C. Fischer, S. Zoller, A. Widmer, P. Vollenweider, F. Gugerli, and C. Rellstab. (2018). Transmembrane transport and stress response genes play an important role in adaptation of Arabidopsis halleri to metalliferous soils. Sci Rep 8: 16085.
Schlunk I., Krause K., Wirth S. and Kothe E. (2015). A transporter for abiotic stress and plant metabolite resistance in the ectomycorrhizal fungus Tricholoma vaccinum. Environ Sci Pollut Res Int. 22(24):19384-93.
Seo, P.J., J. Park, M.J. Park, Y.S. Kim, S.G. Kim, J.H. Jung, and C.M. Park. (2012). A Golgi-localized MATE transporter mediates iron homoeostasis under osmotic stress in Arabidopsis. Biochem. J. 442: 551-561.
Sham, L.T., E.K. Butler, M.D. Lebar, D. Kahne, T.G. Bernhardt, and N. Ruiz. (2014). Bacterial cell wall. MurJ is the flippase of lipid-linked precursors for peptidoglycan biogenesis. Science 345: 220-222.
Shitan, N., S. Minami, M. Morita, M. Hayashida, S. Ito, K. Takanashi, H. Omote, Y. Moriyama, A. Sugiyama, A. Goossens, M. Moriyasu, and K. Yazaki. (2014). Involvement of the leaf-specific multidrug and toxic compound extrusion (MATE) transporter Nt-JAT2 in vacuolar sequestration of nicotine in Nicotiana tabacum. PLoS One 9: e108789.
Shoji, T., K. Inai, Y. Yazaki, Y. Sato, H. Takase, N. Shitan, K. Yazaki, Y. Goto, K. Toyooka, K. Matsuoka, and T. Hashimoto. (2009). Multidrug and toxic compound extrusion-type transporters implicated in vacuolar sequestration of nicotine in tobacco roots. Plant Physiol. 149: 708-718.
Soldo, B., V. Lazarevic, M. Pagni, and D. Karamata. (1999). Teichuronic acid operon of Bacillus subtilis 168. Molec. Microbiol. 31: 795-805.
Song, H.X., A.M. Ping, M.X. Sun, X.H. Qi, M.Y. Gao, X.Y. Xu, Z.J. Zhu, M.L. Li, and L.P. Hou. (2017). Identification of genes related to floral organ development in pak choi by expression profiling. Genet Mol Res 16:.
Soto-Liebe, K., M.A. Méndez, L. Fuenzalida, B. Krock, A. Cembella, and M. Vásquez. (2012). PSP toxin release from the cyanobacterium Raphidiopsis brookii D9 (Nostocales) can be induced by sodium and potassium ions. Toxicon 60: 1324-1334.
Soto-Liebe, K., X.A. López-Cortés, J.J. Fuentes-Valdes, K. Stucken, F. Gonzalez-Nilo, and M. Vásquez. (2013). In silico analysis of putative paralytic shellfish poisoning toxins export proteins in cyanobacteria. PLoS One 8: e55664.
Su, X.Z., J. Chen, T. Mizushima, T. Kuroda, and T. Tsuchiya. (2005). AbeM, an H+-coupled Acinetobacter baumannii multidrug efflux pump belonging to the MATE family of transporters. Antimicrob. Agents Chemother. 49: 4362-4364.
Sun, X., E.M. Gilroy, A. Chini, P.L. Nurmberg, I. Hein, C. Lacomme, P.R. Birch, A. Hussain, B.W. Yun, and G.J. Loake. (2011). ADS1 encodes a MATE-transporter that negatively regulates plant disease resistance. New Phytol 192: 471-482.
Szeri, F., F. Niaziorimi, S. Donnelly, N. Fariha, M. Tertyshnaia, D. Patel, S. Lundkvist, and K. van de Wetering. (2022). The Mineralization Regulator ANKH Mediates Cellular Efflux of ATP, Not Pyrophosphate. J Bone Miner Res 37: 1024-1031.
Takanashi, K., K. Yokosho, K. Saeki, A. Sugiyama, S. Sato, S. Tabata, J.F. Ma, and K. Yazaki. (2013). LjMATE1: a citrate transporter responsible for iron supply to the nodule infection zone of Lotus japonicus. Plant Cell Physiol. 54: 585-594.
Tanaka, Y., C.J. Hipolito, A.D. Maturana, K. Ito, T. Kuroda, T. Higuchi, T. Katoh, H.E. Kato, M. Hattori, K. Kumazaki, T. Tsukazaki, R. Ishitani, H. Suga, and O. Nureki. (2013). Structural basis for the drug extrusion mechanism by a MATE multidrug transporter. Nature 496: 247-251.
Tanaka, Y., S. Iwaki, A. Sasaki, and T. Tsukazaki. (2021). Crystal structures of a nicotine MATE transporter provide insight into its mechanism of substrate transport. FEBS Lett. [Epub: Ahead of Print]
Tanaka, Y., S. Iwaki, and T. Tsukazaki. (2017). Crystal Structure of a Plant Multidrug and Toxic Compound Extrusion Family Protein. Structure 25: 1455-1460.e2.
Tanihara, Y., S. Masuda, T. Sato, T. Katsura, O. Ogawa, and K. Inui. (2007). Substrate specificity of MATE1 and MATE2-K, human multidrug and toxin extrusions/H+-organic cation antiporters. Biochem Pharmacol 74: 359-371.
Thompson, E.P., C. Wilkins, V. Demidchik, J.M. Davies, and B.J. Glover. (2010). An Arabidopsis flavonoid transporter is required for anther dehiscence and pollen development. J Exp Bot 61: 439-451.
Tocci, N., F. Iannelli, A. Bidossi, M.L. Ciusa, F. Decorosi, C. Viti, G. Pozzi, S. Ricci, and M.R. Oggioni. (2013). Functional analysis of pneumococcal drug efflux pumps associates the MATE DinF transporter with quinolone susceptibility. Antimicrob. Agents Chemother. 57: 248-253.
Vanni, S., P. Campomanes, M. Marcia, and U. Rothlisberger. (2012). Ion binding and internal hydration in the multidrug resistance secondary active transporter NorM investigated by molecular dynamics simulations. Biochemistry 51: 1281-1287.
Vasseur P., C. Soscia, R. Voulhoux, and A. Filloux. (2007). PelC is a Pseudomonas aeruginosa outer membrane lipoprotein of the OMA family of proteins involved in exopolysaccharide transport. Biochimie. 89(8): 903-915.
Vasudevan, P., J. McElligott, C. Attkisson, M. Betteken, and D.L. Popham. (2009). Homologues of the Bacillus subtilis SpoVB protein are involved in cell wall metabolism. J. Bacteriol. 191: 6012-6019.
Vincent, C., P. Doublet, C. Grangeasse, E. Vaganay, A.J. Cozzone, and B. Duclos. (1999). Cells of Escherichia coli contain a protein-tyrosine kinase, Wzc, and a phosphotyrosine-protein phosphatase, Wzb. J. Bacteriol. 181: 3472-3477.
Vleugels, W., M.A. Haeuptle, B.G. Ng, J.C. Michalski, R. Battini, C. Dionisi-Vici, M.D. Ludman, J. Jaeken, F. Foulquier, H.H. Freeze, G. Matthijs, and T. Hennet. (2009). RFT1 deficiency in three novel CDG patients. Hum Mutat 30: 1428-1434.
Vujica, L., J. Lončar, L. Mišić, B. Lučić, K. Radman, I. Mihaljević, B. Bertoša, J. Mesarić, M. Horvat, and T. Smital. (2023). Environmental contaminants modulate transport activity of zebrafish (Danio rerio) multidrug and toxin extrusion protein 3 (Mate3/Slc47a2.1). Sci Total Environ 901: 165956. [Epub: Ahead of Print]
Wang, R., X. Liu, S. Liang, Q. Ge, Y. Li, J. Shao, Y. Qi, L. An, and F. Yu. (2015). A subgroup of MATE transporter genes regulates hypocotyl cell elongation in Arabidopsis. J Exp Bot 66: 6327-6343.
Watanabe, M., S. Otagaki, S. Matsumoto, and K. Shiratake. (2022). Genome-Wide Analysis of Multidrug and Toxic Compound Extruction Transporters in Grape. Front Plant Sci 13: 892638.
Whitfield, C. and I.S. Roberts. (1999). Structure, assembly and regulation of expression of capsules in Escherichia coli. Mol. Microbiol. 31: 1307-1319.
Yang, S., C.R. Lopez, and E.L. Zechiedrich. (2006). Quorum sensing and multidrug transporters in Escherichia coli. Proc. Natl. Acad. Sci. USA 103: 2386-2391.
Yang, Y., Z. Zhang, P. Li, W. Kong, X. Liu, and L. Liu. (2021). A Whole-Body Physiologically Based Pharmacokinetic Model Characterizing Interplay of OCTs and MATEs in Intestine, Liver and Kidney to Predict Drug-Drug Interactions of Metformin with Perpetrators. Pharmaceutics 13:.
Yonezawa, A., S. Masuda, S. Yokoo, T. Katsura, and K. Inui. (2006). Cisplatin and oxaliplatin, but not carboplatin and nedaplatin, are substrates for human organic cation transporters (SLC22A1-3 and multidrug and toxin extrusion family). J Pharmacol Exp Ther 319: 879-886.
Young, K.D. (2014). Microbiology. A flipping cell wall ferry. Science 345: 139-140.
Yuan, J., Z. Qiu, Y. Long, Y. Liu, J. Huang, J. Liu, and Y. Yu. (2023). Functional identification of PhMATE1 in flower color formation in petunia. Physiol Plant e13949. [Epub: Ahead of Print]
Zakrzewska, S., A.R. Mehdipour, V.N. Malviya, T. Nonaka, J. Koepke, C. Muenke, W. Hausner, G. Hummer, S. Safarian, and H. Michel. (2019). Inward-facing conformation of a multidrug resistance MATE family transporter. Proc. Natl. Acad. Sci. USA. [Epub: Ahead of Print]
Zhang X., He X., Baker J., Tama F., Chang G. and Wright SH. (2012). Twelve transmembrane helices form the functional core of mammalian MATE1 (multidrug and toxin extruder 1) protein. J Biol Chem. 287(33):27971-82.
Zhang, H., F.G. Zhao, R.J. Tang, Y. Yu, J. Song, Y. Wang, L. Li, and S. Luan. (2017). Two tonoplast MATE proteins function as turgor-regulating chloride channels in Arabidopsis. Proc. Natl. Acad. Sci. USA 114: E2036-E2045.
Zhang, H., H. Zhu, Y. Pan, Y. Yu, S. Luan, and L. Li. (2014). A DTX/MATE-type transporter facilitates abscisic acid efflux and modulates ABA sensitivity and drought tolerance in Arabidopsis. Mol Plant 7: 1522-1532.
Zhao, J. and R.A. Dixon. (2009). MATE transporters facilitate vacuolar uptake of epicatechin 3''-O-glucoside for proanthocyanidin biosynthesis in Medicago truncatula and Arabidopsis. Plant Cell 21: 2323-2340.
Zhou, G., E. Delhaize, M. Zhou, and P.R. Ryan. (2013). The barley MATE gene, HvAACT1, increases citrate efflux and Al3+ tolerance when expressed in wheat and barley. Ann Bot 112: 603-612.